Organism: Homo sapiens

Receptors in cell-cell communication lists:
1. GALR1 (Galanin receptor type 1): listed by Baccin 2019 (via LIANA), CellChatDB (via LIANA), CellChatDB v2, CellPhoneDB (via LIANA), CellPhoneDB v5, CellTalkDB, Cellinker (via LIANA), ConnectomeDB2025, EMBRACE (via LIANA), LIANA consensus, LRdb, NicheNet v1, NicheNet v2, OmniPath ligrecextra, Pavlicev 2017, Ramilowski 2015, connectomeDB2020, iTALK; GALANIN signalling; secreted signaling; Signaling by Galanin; ligand-receptor; secreted ligand; literature supported; stimulation; PMID 23233848, 10689365, 15944009
2. GALR2 (Galanin receptor type 2): listed by Baccin 2019 (via LIANA), CellChatDB (via LIANA), CellChatDB v2, CellPhoneDB (via LIANA), CellPhoneDB v5, CellTalkDB, Cellinker (via LIANA), ConnectomeDB2025, EMBRACE (via LIANA), LIANA consensus, LRdb, NicheNet v1, NicheNet v2, OmniPath ligrecextra, Pavlicev 2017, Ramilowski 2015, connectomeDB2020, iTALK; GALANIN signalling; secreted signaling; Signaling by Galanin; ligand-receptor; secreted ligand; literature supported; stimulation; PMID 23233848, 15944009, 9832121, 20880399, 10601261
3. GALR3 (Galanin receptor type 3): listed by Baccin 2019 (via LIANA), CellChatDB v2, CellPhoneDB (via LIANA), CellPhoneDB v5, CellTalkDB, Cellinker (via LIANA), ConnectomeDB2025, LIANA consensus, LRdb, NicheNet v1, NicheNet v2, OmniPath ligrecextra, Pavlicev 2017, Ramilowski 2015, connectomeDB2020, iTALK; GALANIN signalling; secreted signaling; Signaling by Galanin; ligand-receptor; secreted ligand; literature supported; stimulation; PMID 23233848, 9832121, 15944009
4. GALR1 (made or released through GALR1+GPR151): listed by CellPhoneDB v5; Signaling by Galanin; ligand-receptor
5. GALR1+GPR151: listed by OmniPath ligrecextra
6. GALR2 (made or released through GALR2+GPR151): listed by CellPhoneDB v5; Signaling by Galanin; ligand-receptor
7. GALR2+GPR151: listed by OmniPath ligrecextra
8. GALR3 (made or released through GALR3+GPR151): listed by CellPhoneDB v5; Signaling by Galanin; ligand-receptor
9. GALR3+GPR151: listed by OmniPath ligrecextra

Ligand: GALP
Protein name: Galanin-like peptide